small regulatory RNA RyhB
KEGG ortholog K18507
Symbol: ryhB

## Functional classification
  KEGG Orthology (KO) > Brite Hierarchies > Protein families: genetic information processing > Messenger RNA biogenesis
  KEGG Orthology (KO) > Brite Hierarchies > RNA family > Non-coding RNAs
  Messenger RNA biogenesis > Prokaryotic type > Bacterial mRNA degradation factors > Other RNA degradation factors > Bacterial Small RNA Regulators
  Non-coding RNAs > Other prokaryotic RNA > Small regulatory RNAs

## Genes in model organisms
  Escherichia coli K-12 MG1655: ryhB

## References
  Argaman L et al. RelA protein stimulates the activity of RyhB small RNA by acting on RNA-binding protein Hfq. Proc Natl Acad Sci U S A 109:4621-6 (2012) PMID:22393021
